Fusarium mycotoxins: The major food contaminants
Fusarium mycotoxins: The major food contaminants. Zheng Qu, et al. mLife. 2024 Jun;3(2):176-206. PMC11211685, F4

The formation approaches of Fusarium mycotoxins. (A) Mycotoxin biosynthetic genes and gene clusters in Fusarium. Arrows denote the location and transcriptional orientation of genes, while the corresponding gene name is provided adjacent to each arrow. (B) The proposed pathway of TRI biosynthesis. The 3,4,15‐triacetoxyscirpenol is an important branching point. One path leads to a Type A TRI, and the other leads to a Type B TRI. In F. sporotrichioides, FsRI1 exclusively catalyzes hydroxylation of 3,4,15‐triacetoxyscirpenol at C‐8, resulting in Type A TRIs, while in F. graminearum, FgTRI1 mediates hydroxylation of 3,4,15‐triacetoxyscirpenol at both C‐7 and C‐8, resulting in Type B TRIs. Dashed arrows denote steps where gene assignment has not been established. (C) The proposed pathway of FUM biosynthesis. Fum11p, a tricarboxylate transporter, transports tricarboxylic acid precursors out of the inner mitochondrial lumen for FUM biosynthesis, while Fum7p and Fum10p catalyze the conversion of tricarboxylic acid precursors into acetyl CoA‐activated tricarballylic acid. This product is then esterified to the polyketide backbone at C‐14 and C‐15 by Fum14p to produce either FB3 or FB4. Finally, the hydroxylation of FB3 and FB4 by Fum3p yields FB1 and FB2, respectively. (D) The proposed pathway of ZEA biosynthesis. The biosynthesis begins with PKS4, which facilitates the condensation of carbons derived from one acetyl‐CoA and five malonyl‐CoAs. PKS13 completes the polyketide backbone as an extender unit and is responsible for cyclization and aromatization. As the final step, β‐ZEL is converted into ZEA by ZEB1. (E) The formation pattern of metabolites of ZEA. The C6 keto group of ZEA is reduced to yield α‐ZEL and β‐ZEL, followed by a subsequent reduction at the C11–C12 double bond that results in the formation of α‐ZAL and β‐ZAL, respectively. Those proposed biosynthesis and metabolites pathways were derived from the works of McCormick et al., Alexander et al, Nahle et al and EFSA Panel on Contaminants in the Food Chain (CONTAM) et al. CAL, calonectrin; FgTRI1, F. graminearum TRI1; FsTRI1, F. sporotrichioides TRI1; FUM, fumonisin; PKS, polyketide synthase; SAM, S‐adenosyl methionine; TRI, trichothecenes; ZEA, zearalenone.

Automatic matches of the figure's words to Homo sapiens gene names (unchecked): ZEB1, ZEB2, TRO, TRA, TST
